mprA regulon
Mycobacterium tuberculosis H37Rv, Abasy Atlas

Regulator gene: two-component response regulator MrpA

Targets (5):
- Rv0842, integral membrane protein: weak evidence
- Rv2432c, hypothetical protein: weak evidence
- Rv2639c, integral membrane protein: weak evidence
- PE25, PE family protein PE25: weak evidence
- PPE18, PPE family protein PPE18: weak evidence
